A KEGG ortholog group

Functional classification:
  KEGG Orthology (KO) > Brite Hierarchies > Protein families: metabolism > Lipopolysaccharide biosynthesis proteins
  Enzymes > 2. Transferases > 2.4  Glycosyltransferases > 2.4.1  Hexosyltransferases > 2.4.1.305  this ortholog
  Lipopolysaccharide biosynthesis proteins > O-antigen repeat unit

The ortholog described above: UDP-Glc:alpha-D-GlcNAc-glucosaminyl-diphosphoundecaprenol beta-1,3-glucosyltransferase
KEGG ortholog K21363
Symbol: wfaP, wfgD
EC: 2.4.1.305

Cross-references:
  COG: COG0463
  CAZy: GT2

References:
  Brockhausen I et al. Characterization of two beta-1,3-glucosyltransferases from Escherichia coli serotypes O56 and O152. J Bacteriol 190:4922-32 (2008) doi:10.1128/JB.00160-08
